A KEGG ortholog group

Reactions catalysed:
  UDP-N-acetyl-D-glucosamine + 1-Phosphatidyl-D-myo-inositol <=> UDP + G00143 (R05916)

Pathways:
  Glycosylphosphatidylinositol (GPI)-anchor biosynthesis (map00563)
  Metabolic pathways (map01100)

Modules:
  GPI-anchor biosynthesis, core oligosaccharide (M00065)

Functional classification:
  Glycosyltransferase reactions [br08203.html] > N-Acetylglucosaminyltransferase reactions

The ortholog described above: phosphatidylinositol N-acetylglucosaminyltransferase ERI1 subunit
KEGG ortholog K11002
Symbol: ERI1

Genes in model organisms:
  Saccharomyces cerevisiae (budding yeast): ERI1

References:
  Sobering AK et al. A novel Ras inhibitor, Eri1, engages yeast Ras at the endoplasmic reticulum. Mol Cell Biol 23:4983-90 (2003) doi:10.1128/MCB.23.14.4983-4990.2003
